Organism: Mus musculus
Source: CORUM 5.0

Subunits:
- Adam2
- Itga4
- Itgb1

Complex: Itga4-Itgb1-Adam2 complex